# CACNB4
Organism: Homo sapiens
Identifier: O00305
Protein name: Voltage-dependent L-type calcium channel subunit beta-4

Regulation collected from pathway and interaction resources:
1. Signalling regulators without a cited paper, each activates CACNB4: CNR1 [Wang]
2. Signalling regulators without a cited paper, each inhibits CACNB4: STX1A [Wang]
3. FOXP3 (Forkhead box protein P3) regulates transcription of CACNB4 [HTRIdb; PMID 20554955]
4. Binding partners, no direction known: CACNA1A [BioGRID, HINT, HPRD, Wang; PMID 10212211, 9442082]; EFHC2 [HINT, HuRI, IntAct; PMID 25910212, 32296183]; MAP1A [HPRD, SPIKE; PMID 16525042, 17145710]; MED31 [HPRD, SPIKE; PMID 16169070]; PTN [HPRD, SPIKE; PMID 16169070, 16713569]; SYT1 [HPRD, Lit-BM-17, SPIKE; PMID 16525042, 17145710]; TBL3 [HPRD, SPIKE; PMID 16169070]

Intercellular roles and location: intracellular, ion channel, transporter